methyl hydroxy keto meroacid ACP (1 cyclopropane ring) (cpd15979) in ModelSEED biochemistry

formula C70H135N2O9PRS, charge -1, mass 1211.0

BiGG mkmeroacidACP

Formed in:
- H2O + S-Adenosyl-L-methionine + keto meroacid ACP <=> S-Adenosyl-homocysteine + H+ + methyl hydroxy keto meroacid ACP (1 cyclopropane ring) (rxn10632)
Consumed in:
- S-Adenosyl-L-methionine + methyl hydroxy keto meroacid ACP (1 cyclopropane ring) <=> S-Adenosyl-homocysteine + H+ + cyclopropanated methyl hydroxy keto meroacid ACP (1 cyclopropane ring) (rxn10660)